Reaction: (9Z)-octadecenoate + Monoacylglycerol 2(homo sapiens C18:1) cytosol = Diacylglycerol (homo sapiens, C18:1, C18:1) + H2O
Not balanced or not checked.
Compounds:
- (9Z)-octadecenoate (MNXM1364393; chebi:30823), C18H33O2, charge -1, SMILES CCCCCCCC/C=C\CCCCCCCC(=O)[O-]
- Monoacylglycerol 2(homo sapiens C18:1) cytosol (MNXM147155; biggM:mag_hs_18_1)
- Diacylglycerol (homo sapiens, C18:1, C18:1) (MNXM145896; biggM:dag_hs_18_1_18_1)
- H2O (WATER; mnx:WATER), H2O, charge 0, SMILES [H]O[H]

The same reaction in each source database:
- BiGG: H+ + Octadecenoate (n-C18:1) + Monoacylglycerol 2(homo sapiens C18:1) cytosol = H2O H2O + Diacylglycerol (homo sapiens, C18:1, C18:1)

Names: LPS2 18 1 18 1

Source identifiers: BiGG LPS2_18_1_18_1
MetaNetX MNXR101213
